EC 2.4.1.143: alpha-1,6-mannosyl-glycoprotein 2-beta-N-acetylglucosaminyltransferase (BRENDA) (part 2 of 3)
Reaction: UDP-N-acetyl-D-glucosamine + 6-(alpha-D-mannosyl)-beta-D-mannosyl-R = UDP + 6-(2-[N-acetyl-beta-D-glucosaminyl]-alpha-D-mannosyl)-beta-D-mannosyl-R

kcat:
- 0.000083 s-1 for beta-D-GlcNAc-(1->2)-alpha-D-Man-(1->3)-[alpha-D-Man-(1->6)]-beta-D-Man-(1->4)-beta-D-GlcNAc-(1->4)-beta-D-GlcNAc-N-Asn (pH 7.0, 37°C, recombinant mutant E259A); Homo sapiens [Kadirvelraj 2018]
- 0.00018 s-1 for UDP-alpha-D-GlcNAc (pH 7.0, 37°C, recombinant mutant E259A); Homo sapiens [Kadirvelraj 2018]
- 0.0012 s-1 for UDP-alpha-D-GlcNAc (pH 7.0, 37°C, recombinant mutant D217A); Homo sapiens [Kadirvelraj 2018]
- 0.0023 s-1 for beta-D-GlcNAc-(1->2)-alpha-D-Man-(1->3)-[alpha-D-Man-(1->6)]-beta-D-Man-(1->4)-beta-D-GlcNAc-(1->4)-beta-D-GlcNAc-N-Asn (pH 7.0, 37°C, recombinant mutant Y344A); Homo sapiens [Kadirvelraj 2018]
- 0.0023 s-1 for UDP-alpha-D-GlcNAc (pH 7.0, 37°C, recombinant mutant Y344A); Homo sapiens [Kadirvelraj 2018]
- 0.005 s-1 for beta-D-GlcNAc-(1->2)-alpha-D-Man-(1->3)-[alpha-D-Man-(1->6)]-beta-D-Man-(1->4)-beta-D-GlcNAc-(1->4)-beta-D-GlcNAc-N-Asn (pH 7.0, 37°C, recombinant mutant W346A); Homo sapiens [Kadirvelraj 2018]
- 0.05 s-1 for beta-D-GlcNAc-(1->2)-alpha-D-Man-(1->3)-[alpha-D-Man-(1->6)]-beta-D-Man-(1->4)-beta-D-GlcNAc-(1->4)-beta-D-GlcNAc-N-Asn (pH 7.0, 37°C, recombinant mutant N318A); Homo sapiens [Kadirvelraj 2018]
- 0.102 s-1 for UDP-alpha-D-GlcNAc (pH 7.0, 37°C, recombinant mutant N318A); Homo sapiens [Kadirvelraj 2018]
- 0.112 s-1 for UDP-alpha-D-GlcNAc (pH 7.0, 37°C, recombinant mutant R198A); Homo sapiens [Kadirvelraj 2018]
- 0.137 s-1 for beta-D-GlcNAc-(1->2)-alpha-D-Man-(1->3)-[alpha-D-Man-(1->6)]-beta-D-Man-(1->4)-beta-D-GlcNAc-(1->4)-beta-D-GlcNAc-N-Asn (pH 7.0, 37°C, recombinant mutant R198A); Homo sapiens [Kadirvelraj 2018]
- 0.167 s-1 for beta-D-GlcNAc-(1->2)-alpha-D-Man-(1->3)-[alpha-D-Man-(1->6)]-beta-D-Man-(1->4)-beta-D-GlcNAc-(1->4)-beta-D-GlcNAc-N-Asn (pH 7.0, 37°C, recombinant mutant Y294A); Homo sapiens [Kadirvelraj 2018]
- 0.218 s-1 for UDP-alpha-D-GlcNAc (pH 7.0, 37°C, recombinant mutant Y294A); Homo sapiens [Kadirvelraj 2018]
- 0.593 s-1 for UDP-alpha-D-GlcNAc (pH 7.0, 37°C, recombinant wild-type mutant expressed from HEK-293S cells); Homo sapiens [Kadirvelraj 2018]
- 0.682 s-1 for beta-D-GlcNAc-(1->2)-alpha-D-Man-(1->3)-[alpha-D-Man-(1->6)]-beta-D-Man-(1->4)-beta-D-GlcNAc-(1->4)-beta-D-GlcNAc-N-Asn (pH 7.0, 37°C, recombinant wild-type mutant expressed from HEK-293S cells); Homo sapiens [Kadirvelraj 2018]
- 0.773 s-1 for UDP-alpha-D-GlcNAc (pH 7.0, 37°C, recombinant wild-type mutant expressed from HEK-293F cells); Homo sapiens [Kadirvelraj 2018]
- 1.003 s-1 for beta-D-GlcNAc-(1->2)-alpha-D-Man-(1->3)-[alpha-D-Man-(1->6)]-beta-D-Man-(1->4)-beta-D-GlcNAc-(1->4)-beta-D-GlcNAc-N-Asn (pH 7.0, 37°C, recombinant wild-type mutant expressed from HEK-293F cells); Homo sapiens [Kadirvelraj 2018]

kcat/KM:
- 0.000042 mM-1 s-1 for UDP-alpha-D-GlcNAc (pH 7.0, 37°C, recombinant mutant E259A); Homo sapiens [Kadirvelraj 2018]
- 0.00029 mM-1 s-1 for beta-D-GlcNAc-(1->2)-alpha-D-Man-(1->3)-[alpha-D-Man-(1->6)]-beta-D-Man-(1->4)-beta-D-GlcNAc-(1->4)-beta-D-GlcNAc-N-Asn (pH 7.0, 37°C, recombinant mutant E259A); Homo sapiens [Kadirvelraj 2018]
- 0.00051 mM-1 s-1 for UDP-alpha-D-GlcNAc (pH 7.0, 37°C, recombinant mutant D217A); Homo sapiens [Kadirvelraj 2018]
- 0.0011 mM-1 s-1 for UDP-alpha-D-GlcNAc (pH 7.0, 37°C, recombinant mutant Y344A); Homo sapiens [Kadirvelraj 2018]
- 0.0041 mM-1 s-1 for beta-D-GlcNAc-(1->2)-alpha-D-Man-(1->3)-[alpha-D-Man-(1->6)]-beta-D-Man-(1->4)-beta-D-GlcNAc-(1->4)-beta-D-GlcNAc-N-Asn (pH 7.0, 37°C, recombinant mutant Y344A); Homo sapiens [Kadirvelraj 2018]
- 0.029 mM-1 s-1 for beta-D-GlcNAc-(1->2)-alpha-D-Man-(1->3)-[alpha-D-Man-(1->6)]-beta-D-Man-(1->4)-beta-D-GlcNAc-(1->4)-beta-D-GlcNAc-N-Asn (pH 7.0, 37°C, recombinant mutant W346A); Homo sapiens [Kadirvelraj 2018]
- 0.073 mM-1 s-1 for UDP-alpha-D-GlcNAc (pH 7.0, 37°C, recombinant mutant N318A); Homo sapiens [Kadirvelraj 2018]
- 0.075 mM-1 s-1 for UDP-alpha-D-GlcNAc (pH 7.0, 37°C, recombinant mutant R198A); Homo sapiens [Kadirvelraj 2018]
- 0.2 mM-1 s-1 for UDP-alpha-D-GlcNAc (pH 7.0, 37°C, recombinant mutant Y294A); Homo sapiens [Kadirvelraj 2018]
- 0.435 mM-1 s-1 for beta-D-GlcNAc-(1->2)-alpha-D-Man-(1->3)-[alpha-D-Man-(1->6)]-beta-D-Man-(1->4)-beta-D-GlcNAc-(1->4)-beta-D-GlcNAc-N-Asn (pH 7.0, 37°C, recombinant mutant N318A); Homo sapiens [Kadirvelraj 2018]
- 0.614 mM-1 s-1 for beta-D-GlcNAc-(1->2)-alpha-D-Man-(1->3)-[alpha-D-Man-(1->6)]-beta-D-Man-(1->4)-beta-D-GlcNAc-(1->4)-beta-D-GlcNAc-N-Asn (pH 7.0, 37°C, recombinant mutant R198A); Homo sapiens [Kadirvelraj 2018]
- 1.152 mM-1 s-1 for beta-D-GlcNAc-(1->2)-alpha-D-Man-(1->3)-[alpha-D-Man-(1->6)]-beta-D-Man-(1->4)-beta-D-GlcNAc-(1->4)-beta-D-GlcNAc-N-Asn (pH 7.0, 37°C, recombinant mutant Y294A); Homo sapiens [Kadirvelraj 2018]
- 16.18 mM-1 s-1 for beta-D-GlcNAc-(1->2)-alpha-D-Man-(1->3)-[alpha-D-Man-(1->6)]-beta-D-Man-(1->4)-beta-D-GlcNAc-(1->4)-beta-D-GlcNAc-N-Asn (pH 7.0, 37°C, recombinant wild-type mutant expressed from HEK-293F cells); Homo sapiens [Kadirvelraj 2018]
- 2.01 mM-1 s-1 for UDP-alpha-D-GlcNAc (pH 7.0, 37°C, recombinant wild-type mutant expressed from HEK-293S cells); Homo sapiens [Kadirvelraj 2018]
- 2.22 mM-1 s-1 for UDP-alpha-D-GlcNAc (pH 7.0, 37°C, recombinant wild-type mutant expressed from HEK-293F cells); Homo sapiens [Kadirvelraj 2018]
- 8.72 mM-1 s-1 for beta-D-GlcNAc-(1->2)-alpha-D-Man-(1->3)-[alpha-D-Man-(1->6)]-beta-D-Man-(1->4)-beta-D-GlcNAc-(1->4)-beta-D-GlcNAc-N-Asn (pH 7.0, 37°C, recombinant wild-type mutant expressed from HEK-293S cells); Homo sapiens [Kadirvelraj 2018]

Specific activity:
- 11.2 µmol/min/mg (4-O-methyl-alpha-D-mannosyl-1,6-(N-acetyl-beta-D-glucosaminyl-1,2-alpha-D-mannosyl-1,3)-beta-D-mannosyl-O-octyl as substrate); Rattus norvegicus [Reck 1994b]
- 20 µmol/min/mg; Homo sapiens [Tan 1995]
- 21.4 µmol/min/mg (5-deoxy-alpha-D-mannosyl-1,6-(N-acetyl-beta-D-glucosaminyl-1,2-alpha-D-mannosyl-1,3)-beta-D-mannosyl-O-octyl as substrate); Rattus norvegicus [Reck 1994b]
- 27.5 µmol/min/mg; Rattus norvegicus [Bendiak 1987]
- 7.8 µmol/min/mg (alpha-D-mannosyl-1,6-(N-acetyl-beta-D-glucosaminyl-1,2-alpha-D-mannosyl-1,3)-beta-D-mannosyl-O-octyl as substrate); Rattus norvegicus [Reck 1994b]
- 9.3 µmol/min/mg; Vigna radiata var. radiata [Szumilo 1987]

Function:
- Rossmann-like fold that employs conserved divalent cation-dependent substrate interactions with the UDP-GlcNAc donor. MGAT2 interactions with the extended glycan acceptor are distinct from other related glycosyltransferases. These interactions are composed of a catalytic subsite that binds the Man-(alpha1,6)- monosaccharide acceptor and a distal exosite pocket that binds the GlcNAc-beta1,2Man-alpha1,3Manbeta- substrate recognition arm. Substrate binding by MGAT2 employs both conserved and convergent catalytic subsite modules to provide substrate selectivity and catalysis. More broadly, the MGAT2 active-site architecture demonstrates how glycosyltransferases create complementary modular templates for regiospecific extension of glycan structures in mammalian cells. The enzyme MGAT2 employs a UDP-GlcNAc donor in a Mn2+-dependent inverting catalytic mechanism. structural basis for substrate recognition by MGAT2, structure-function analysis, structure comparisons, catalytic mechanism, detailed overview; Homo sapiens [Kadirvelraj 2018]
- the enzyme sequence contains a DXD motif, which is generally involved in catalytic activity of known GTs; Trypanosoma brucei brucei [Damerow 2016]
- evolution (MGAT2 has been characterized from mammalian, plant, and insect sources, enzyme structure comparisons, overview); Homo sapiens [Kadirvelraj 2018]
- evolution (compared with the structure of human GnTII, the amino acid residues involved in catalytic activity and substrate recognition are almost fully conserved in Bombyx mori GnTII, which is consistent with its enzymatic properties); Bombyx mori [Miyazaki 2019]
- evolution (enzyme TbGT15 belongs to the trypanosome beta3-glycosyltransferase superfamily); Trypanosoma brucei brucei [Damerow 2016]
- malfunction (deletion of TbGT15 is accompanied by the absence of complex N-glycans, as well as alterations in the biosynthesis of the giant poly-Lac-dently from prior TbGnTI action, which is in contrast to canonical GnTIIs that only use substrates after modification by GnTI, i.e. Manalpha1-6(GlcNAcbeta1-2Manalpha1-3)Manbeta1-4GlcNAcbeta1-4GlcNAc); Trypanosoma brucei brucei [Damerow 2016]
- malfunction (human deficiency in MGAT2 leads to carbohydrate-deficient glycoprotein syndrome type IIa (CDG IIa) characterized by facial dysmorphy, ventricular septal defects, and severely retarded psychomotor development. To date, five MGAT2 mutations have been identified in CDG IIa patients, all residing within the catalytic domain (H262R, S290F, N318D, C339ter, and K237N). Four of the mutations (H262R, S290F, N318D, C339ter) exhibit significantly reduced (compound heterozygote N318D:C339ter) or a complete absence of enzyme activity (H262R, S290F). Three of the residues are nonconserved (H262, N318, and K237), and N318 and K237 H-bond directly or indirectly with the UDP-GlcNAc donor. The S290 is a conserved residue that stabilizes the core of the GT-A fold through H-bonds to peptide bond backbone residues. The H262R, S290F, and K237N mutations break these critical hydrogen bonds and introduce steric clashes to destabilize the protein. The isosteric N318D mutation results in reduced activity similar to the 30 to 37fold reduction in kcat/Km for the N318A); Homo sapiens [Kadirvelraj 2018]
- metabolism (Asn-linked oligosaccharides are extensively modified during transit through the secretory pathway, first by trimming of the nascent glycan chains and subsequently by initiating and extending multiple oligosaccharide branches from the trimannosyl glycan core. Trimming and branching pathway steps are highly ordered and hierarchal based on the precise substrate specificities of the individual biosynthetic enzymes. A key committed step in the synthesis of complex-type glycans is catalyzed by N-acetylglucosaminyltransferase II (MGAT2), an enzyme that generates the second GlcNAcbeta1,2- branch from the trimannosyl glycan core using UDPGlcNAc as the sugar donor. Enzymatic steps required for the synthesis of the complex-type structures, processing of N-glycans from Man9GlcNAc2 to complex-type structures includes GlcNAc addition by MGAT1, Man trimming by MAN2A1, and GlcNAc addition by MGAT2, pathway overview); Homo sapiens [Kadirvelraj 2018]
- metabolism (N-acetylglucosaminyltransferase I or II initiate the elaboration of the Manalpha1-3 and Manalpha1-6 arms, respectively, of the conserved trimannosyl-N-acetylchitobiosyl core of N-linked glycans. Proposed scheme for poly-LacNAc-containing N-glycans of bloodstream form trypanosomes, overview); Trypanosoma brucei brucei [Damerow 2016]
- metabolism (beta-1,2-N-acetylglucosaminyltransferase II is a key enzyme for complex-type N-glycan biosynthesis. Both insect and mammalian cells produce Man(alpha1->6)[GlcNAc(beta1->2)Man(alpha1->3)]Man(beta1->4)GlcNAc(beta1->4)GlcNAc (MGn) glycan as an intermediate during N-glycan processing. In insect cells, beta-N-acetylglucosaminidase (fused lobes, FDL) removes a GlcNAc residue of the alpha1-3 arm of MGn glycan to produce Man(alpha1->6)[Man(alpha1->3)]ManGlcNAc2 (MM), a core structure from paucimannose-type N-glycans); Bombyx mori [Miyazaki 2019]
- metabolism (part of N-glycan pathway); Homo sapiens [Chen 2009]
- metabolism (the enzyme functions at the N-glycan processing branch point and is one of the major factors determining the net outcome of the insect cell N-glycosylation pathway); Spodoptera frugiperda [Geisler 2012]
- physiological function (TbGT15 is the glycosyltransferase responsible for the transfer of beta1-2-linked GlcNAc to the alpha1-6-linked alpha-D-mannopyranosyl residue of Manalpha1-6(Manalpha1-3)Manbeta1-4GlcNAcbeta1-4GlcNAc. The enzyme initiates the elaboration of the Manalpha1-6 arms of the conserved trimannosyl-N-acetylchitobiosyl core of N-linked glycans, structure and biosynthesis of complex N-glycans in the human pathogen are analyzed, and the adaptation by trypanosomes of beta3-glycosyltransferase family members to catalyze beta-1-2 glycosidic linkages is demonstrated. TbGT15 is a non-essential gene in Trypanosoma brucei bloodstream form cells); Trypanosoma brucei brucei [Damerow 2016]
- physiological function (beta-1,2-N-acetylglucosaminyltransferase II (GnTII) catalyzes the transfer of GlcNAc from a UDP-GlcNAc donor to the alpha1-6 arm of MGn glycan to produce biantennary complex-type glycans in mammalian cells); Bombyx mori [Miyazaki 2019]
- physiological function (beta-1,2-N-acetylglucosaminyltransferase II (GnTII) is a Golgi-localized type II transmembrane enzyme that catalyzes the transfer of N-acetylglucosamine to the 6-arm of the trimanosyl core of N-glycans, an essential step in the conversion of oligomannose-type to complex-type N-glycans); Homo sapiens [Miyazaki 2018]

Expression:
- down-regulated (limited enzyme expression after anti-CD3 stimulation); Homo sapiens [Chen 2009]

Localisation:
- Golgi apparatus; Acer pseudoplatanus, Rattus norvegicus, Homo sapiens, Spodoptera frugiperda, Bombyx mori [Tezuka 1992, Shao 1988, Tan 1995, Chen 1998, Zhang 2000, D'Agostaro 1995, Geisler 2012, Kajiura 2020]
- Golgi apparatus (type II transmembrane topology); Arabidopsis thaliana [Strasser 2000]
- Golgi membrane; Homo sapiens [Kadirvelraj 2018]
- Golgi membrane (GnTII is a Golgi-localized type II transmembrane enzyme); Homo sapiens [Miyazaki 2018]
- Golgi membrane (TbGT15 is a type II transmembrane protein and its sequence contains a dibasic motif, which functions as an endoplasmic reticulum exit signal); Trypanosoma brucei brucei [Damerow 2016]
- membrane; Rattus norvegicus, Gallus gallus, Mesocricetus auratus, Vigna radiata var. radiata [Shao 1988, Schachter 1989, Bendiak 1987, Szumilo 1987]
- membrane (enzyme exhibits a type II transmembrane protein topology with a putative N-terminal cytoplasmic tail of 9 amino acids followed by transmembrane domain of 18 residues, and a C-terminal luminal domain of 405 residues); Xenopus laevis [Mucha 2003]
- microsome; Sus scrofa, Vigna radiata var. radiata [Oppenheimer 1981, Szumilo 1987]

Source tissue:
- enzyme TbGT15 is predominantly expressed in bloodstream form parasites; Trypanosoma brucei brucei [Damerow 2016]
- A-549 cell; Homo sapiens [Takamatsu 2005]
- BALL-1 cell; Homo sapiens [Takamatsu 2005]
- BeWo cell; Homo sapiens [Takamatsu 2005]
- brain; Sus scrofa [Leeb 1997]
- brain (gene is expressed mainly but not exclusively in); Drosophila melanogaster [Tsitilou 2003]
- Caco-2 cell; Homo sapiens [Takamatsu 2005]
- cell suspension culture; Acer pseudoplatanus [Tezuka 1992]
- colostrum; Bos taurus [Harpaz 1980, Rogers 1983]
- embryo (gene is expressed in the early stages of development mainly in the nervous system); Drosophila melanogaster [Tsitilou 2003]
- EoL-1 cell; Homo sapiens [Takamatsu 2005]
- epidermis; Bombyx mori [Miyazaki 2019]
- fat body; Bombyx mori [Miyazaki 2019]
- heart; Xenopus laevis [Mucha 2003]
- HEL cell; Homo sapiens [Takamatsu 2005]
- HeLa-S3 cell; Homo sapiens [Takamatsu 2005]
- Hep-G2 cell; Homo sapiens [Takamatsu 2005]
- HL-60 cell; Homo sapiens [Takamatsu 2005]
- HMCB cell; Homo sapiens [Takamatsu 2005]
- HuO-3N1 cell; Homo sapiens [Takamatsu 2005]
- JURKAT cell; Homo sapiens [Chen 2009]
- kidney; Xenopus laevis [Mucha 2003]
- kidney (baby hamster); Mesocricetus auratus [Schachter 1989]
- KU-812 cell; Homo sapiens [Takamatsu 2005]
- larva; Bombyx mori [Kajiura 2020]
- liver; Sus scrofa, Rattus norvegicus, Xenopus laevis [Oppenheimer 1981, Shao 1988, Alton 1994, Bendiak 1987, Leeb 1997, Reck 1994b, D'Agostaro 1995, Mucha 2003]
- lung; Xenopus laevis [Mucha 2003]
- malpighian tubule; Bombyx mori [Miyazaki 2019]
- midgut; Bombyx mori [Miyazaki 2019]
- MOLT-4 cell; Homo sapiens [Takamatsu 2005]
- muscle; Xenopus laevis [Mucha 2003]
- NAMALWA cell; Homo sapiens [Takamatsu 2005]
- OS-RC-2 cell; Homo sapiens [Takamatsu 2005]
- ovary; Mesocricetus auratus, Oncorhynchus mykiss, Xenopus laevis [Schachter 1989, Fritz 1994, Mucha 2003]
- oviduct; Gallus gallus [Schachter 1989]
- PBMC cell line; Homo sapiens [Chen 2009]
- seedling; Vigna radiata var. radiata [Szumilo 1987]
- silk gland; Bombyx mori [Miyazaki 2019, Kajiura 2020]
- skin; Xenopus laevis [Mucha 2003]
- skin (reduction of N-acetylglucosaminyltransferase II in hyperkeratotic skin of ichthyosis patients); Homo sapiens [Ito 2007]
- spleen; Xenopus laevis [Mucha 2003]
- T-24 cell; Homo sapiens [Takamatsu 2005]
- THP-1 cell; Homo sapiens [Takamatsu 2005]
- tracheal mucosa; Sus scrofa [Oppenheimer 1981]
- YMB-1 cell; Homo sapiens [Takamatsu 2005]

Post-translational modification:
- glycoprotein (N-glycosylation and the binding of UDP, Mn2+, and GlcNAcMan3GlcNAc2 in the MGAT2 structure, overview); Homo sapiens [Kadirvelraj 2018]
- glycoprotein (N-linked oligosaccharides); Xenopus laevis [Mucha 2003]
- glycoprotein (analysis of N-glycan attached to HF-hGnTIIDELTA29 mutant enzyme recombinantly expressed in silkworm using Endoglycosidase H (Endo H) and peptide:N-glycanase F (PNGase F)); Homo sapiens [Miyazaki 2018]

Variants:
- MGAT2 catalytic domain expression construct (residues 29-447) is generated by replacement of the NH2-terminal membrane anchor with a fusion peptide cassette to target the secretion of the recombinant fusion protein product in mammalian cells; Homo sapiens [Kadirvelraj 2018]
- construction of a vector including the N-terminally FLAG (DYKDDDDK)-tagged lumenal region (Leu27eAla498) including the stem domain and the catalytic domain of BmGnTII together with a signal peptide sequence from bombyxin and transformed into Escherichia coli BmDH10Bac-CP--Chi- competent cells, which contain the cysteine protease- and chitinase-deficient BmNPV bacmid. RT-PCR expression analysis. The cDNA templates are synthesized from total RNAs extracted from whole bodies of first to fifth-instar larvae and pupa and tissues of fifth-instar larvae. Tissues used are as follows: fat body, midgut, silk gland, epidermis, and Malpighian tubule. To produce the soluble form of BmGnTII n hemolymph, chitosan/BmNPV bacmid nanocomplexes are prepared and then injected into fifth-instar silkworm larvae. The bacmid-injected larvae are reared on an artificial diet; Bombyx mori [Miyazaki 2019]
- construction of an enzyme mutant HF-hGnTIIDELTA29 lacking the N-terminal cytosolic tail and transmembrane region; Homo sapiens [Miyazaki 2018]
- gene replacement strategy is used to create TbGT15 null mutant cells and subsequent insertion of tetracycline-inducible ectopic copy. Constructs for gene replacement and ectopic expression are stably transformed into Trypanosoma brucei bloodstream form cells (strain 427, variant 221). Mouse infectivity studies with wild-type and TbGT15 null mutant bloodstream form trypanosomes. No morphological differences between the wild-type and TbGT15 null mutant parasites are ascertained by light microscopy or by scanning electron microscopy. Compared with wild-type cells, the TbGT15 null mutant parasites exhibit slightly slower growth kinetics in vitro, and this mild growth phenotype is partially reversed in TbGT15 conditional null cells grown under permissive conditions. In addition, no difference in its ability to infect mice can be detected for the TbGT15 null mutant. Mutant phenotype, overview; Trypanosoma brucei brucei [Damerow 2016]
- D217A (site-directed mutagenesis, the mutant shows highly reduced activity compared to wild-type); Homo sapiens [Kadirvelraj 2018]
- D347A (site-directed mutagenesis, inactive mutant); Homo sapiens [Kadirvelraj 2018]
- E259 (site-directed mutagenesis, the mutant shows highly reduced activity compared to wild-type); Homo sapiens [Kadirvelraj 2018]
- N318A (site-directed mutagenesis, the mutant shows reduced activity compared to wild-type); Homo sapiens [Kadirvelraj 2018]
- R198A (site-directed mutagenesis, the mutant shows reduced activity compared to wild-type); Homo sapiens [Kadirvelraj 2018]
- W346A (site-directed mutagenesis, the mutant shows highly reduced activity compared to wild-type); Homo sapiens [Kadirvelraj 2018]
- Y294A (site-directed mutagenesis, the mutant shows reduced activity compared to wild-type); Homo sapiens [Kadirvelraj 2018]
- Y344A (site-directed mutagenesis, the mutant shows reduced activity compared to wild-type); Homo sapiens [Kadirvelraj 2018]

Subunits:
- modular architecture for GT substrate interactions, overview; Homo sapiens [Kadirvelraj 2018]
- x * 42000, SDS-PAGE; Rattus norvegicus [Reck 1994b, D'Agostaro 1995]
- x * 43000, x * 48000, SDS-PAGE, one or both of these bands represent the enzyme; Rattus norvegicus [Bendiak 1987]
- x * 43100, about, sequence calculation; Trypanosoma brucei brucei [Damerow 2016]
- x * about 70000, SDS-PAGE; Bombyx mori [Kajiura 2020]

Molecular weight:
- rat enzyme in crude extract exists in 2 forms, high-molecular weight form: above MW 200000, low-molecular weight form: MW 43000-48000, gel filtration; Rattus norvegicus [Bendiak 1987]
- 42000 Da (x * 42000, SDS-PAGE); Rattus norvegicus [Reck 1994b, D'Agostaro 1995]
- 43000 Da (x * 43000, x * 48000, SDS-PAGE, one or both of these bands represent the enzyme); Rattus norvegicus [Bendiak 1987]
- 48000 Da (x * 43000, x * 48000, SDS-PAGE, one or both of these bands represent the enzyme); Rattus norvegicus [Bendiak 1987]
- 51100 Da (calculated from nucleotide sequence); Sus scrofa [Leeb 1997]
- 52000 Da (SDS-PAGE); Homo sapiens [Kim 2008]
- 56000 Da (gel filtration, fusion protein); Homo sapiens [Tan 1995]

pH optimum:
- 5-8; Oncorhynchus mykiss [Fritz 1994]
- 6-6.5; Sus scrofa, Mesocricetus auratus [Oppenheimer 1981, Schachter 1989]
- 6.5 (assay at); Bombyx mori [Miyazaki 2019]
- 6.5-7; Vigna radiata var. radiata, Bombyx mori [Szumilo 1987, Kajiura 2020]
- 6.7; Spodoptera frugiperda [Geisler 2012]
- 7 (assay at); Homo sapiens [Miyazaki 2018, Kadirvelraj 2018]
- 7.5 (assay at); Trypanosoma brucei brucei [Damerow 2016]

pH range:
- 6.7-8.1 (the enzyme has an optimum pH of 6.7, with a broad shoulder of high activity from pH 7.1 to 8.1); Spodoptera frugiperda [Geisler 2012]

Temperature optimum:
- 22 °C (assay at room temperature); Trypanosoma brucei brucei [Damerow 2016]
- 30 °C (assay at); Rattus norvegicus [Alton 1994]
- 30-40 °C; Bombyx mori [Kajiura 2020]
- 37 °C (assay at); Bos taurus, Sus scrofa, Rattus norvegicus, Gallus gallus, Mesocricetus auratus, Homo sapiens, Bombyx mori [Harpaz 1980, Oppenheimer 1981, Shao 1988, Schachter 1989, Bendiak 1987, Miyazaki 2018, Miyazaki 2019, Kadirvelraj 2018]

Thermal stability:
- 5-50 °C (splice variants GNTII-A, -B, -C, and -D show 70.3%, 81.9%, 44.4% and 91.9% relative activity after 1 h at 30, 50, 40 and 50°C, respectively); Bombyx mori [Kajiura 2020]

Stability:
- acetone precipitation, unstable to; Sus scrofa [Oppenheimer 1981]
- bovine serum albumin stabilizes during purification; Mesocricetus auratus [Schachter 1989]
- Triton X-100 stabilizes; Rattus norvegicus [Bendiak 1987]

Storage:
- -20°C, several weeks in 20% glycerol, 0.0005 mM DTT and 0.1% Triton X-100; Vigna radiata var. radiata [Szumilo 1987]
- 0°C, at least 1 week; Vigna radiata var. radiata [Szumilo 1987]
- 4°C, at least 6 months in 20% glycerol, 10 mM EDTA and 0.1% Triton X-100; Rattus norvegicus [Bendiak 1987]

References:
[Tezuka 1992] Tezuka, K.; Hayashi, M.; Ishihara, H.; Akazawa, T.; Takahashi, N. Studies on synthetic pathway of xylose-containing N-linked oligosaccharides deduced from substrate specificities of the processing enzymes in sycamore cells (Acer pseudoplatanus L.) (1992), Eur. J. Biochem., 203, 401-413.
[Harpaz 1980] Harpaz, N.; Schachter, H. Control of glycoprotein synthesis. Bovine colostrum UDP-N-acetylglucosamine:alpha-D-mannoside beta 2-N-acetylglucosaminyltransferase I. Separation from UDP-N-acetylglucosamine:alpha-D-mannoside beta 2-N-acetylglucosaminyltransferase II, partial purification, and substrate specificity (1980), J. Biol. Chem., 255, 4885-4893.
[Oppenheimer 1981] Oppenheimer, C.L.; Eckhardt, A.E.; Hill, R.L. The nonidentity of porcine N-acetylglucosaminyltransferases I and II (1981), J. Biol. Chem., 256, 11477-11482.
[Shao 1988] Shao, M.C.; Wold, F. The effect of the protein matrix on glycan processing in glycoproteins. Kinetic analysis of three rat liver Golgi enzymes (1988), J. Biol. Chem., 263, 5771-5774.
[Schachter 1989] Schachter, H.; Brockhausen, I.; Hull, E. High-performance liquid chromatography assays for N-acetylglucosaminyltransferases involved in N- and O-glycan synthesis (1989), Methods Enzymol., 179, 351-397.
[Fritz 1994] Fritz, T.A.; Gabb, M.M.; Wei, G.; Esko, J.D. Two N-acetylglucosaminyltransferases catalyze the biosynthesis of heparan sulfate (1994), J. Biol. Chem., 269, 28809-28814.
[Alton 1994] Alton, G.; Srivastava, G.; Kaur, K.J.; Hindsgaul, O. Use of N-acetylglucosaminyltransferases I and II in the synthesis of a dideoxypentasaccharide (1994), Bioorg. Med. Chem., 2, 675-680.
[Bendiak 1987] Bendiak, B.; Schachter, H. Control of glycoprotein synthesis. Purification of UDP-N-acetylglucosamine:alpha-D-mannoside beta 1-2 N-acetylglucosaminyltransferase II from rat liver (1987), J. Biol. Chem., 262, 5775-5783.
[Rogers 1983] Rogers, G.N.; Paulsen, J.C.; Daniels, R.S.; Skehel, J.J.; Wilson, I.A.; Wiley, D.C. Single amino acid substitutions in influenza haemagglutinin change receptor binding specificity (1983), Nature, 304, 76-78.
[Szumilo 1987] Szumilo, T.; Kaushal, G.P.; Elbein, A.D. Purification and properties of the glycoprotein processing N-acetylglucosaminyltransferase II from plants (1987), Biochemistry, 26, 5498-5505.
[Strasser 2000] Strasser, R.; Steinkellner, H.; Boren, M.; Altmann, F.; Mach, L.; GlÖssl, J.; Mucha, J. Molecular cloning of cDNA encoding N-acetylglucosaminyltransferase II from Arabidopsis thaliana (2000), Glycoconj. J., 16, 787-791.
[Tan 1995] Tan, J.; D'Agostaro, G.A.F.; Bendiak, B.; Reck, F.; Sarkar, M.; Squire, J.A.; Leong, P.; Schachter, H. The human UDP-N-acetylglucosamine:alpha-6-D-mannoside-beta-1,2-N-acetylglucosaminyltransferase II gene (MGAT2). Cloning of genomic DNA, localization to chromosome 14q21, expression in insect cells and purification of the recombinant protein (1995), Eur. J. Biochem., 231, 317-328.
[Chen 1998] Chen, S.H.; Zhou, S.; Tan, J.; Schachter, H. Transcriptional regulation of the human UDP-GlcNAc: alpha-6lpha-D-mannoside beta-1-2-N-acetylglucosaminyltransferase II gene (MGAT2) which controls complex N-glycan synthesis (1998), Glycoconj. J., 15, 301-308.
[Zhang 2000] Zhang, W.; Revers, L.; Pierce, M.; Schachter, H. Regulation of expression of the human beta-1,2-N-acetylglucosaminyltransferase II gene (MGAT2) by Ets transcription factors (2000), Biochem. J., 347, 511-518.
[Leeb 1997] Leeb, T.; Kriegesmann, B.; Baumgartner, B.G.; Klett, C.; Yerle, M.; Hameister, H.; Brenig, B. Molecular cloning of the porcine beta-1,2-N-acetylglucosaminyltransferase II gene and assignment to chromosome 1q23-q27 (1997), Biochim. Biophys. Acta, 1336, 361-366.
[Reck 1994b] Reck, F.; Meinjohanns, E.; Springer, M.; Wilkens, R.; Van Dorst, J.A.; Paulsen, H.; Moller, G.; Brockhausen, I.; Schachter, H. Synthetic substrate analogues for UDP-GlcNAc: Man alpha 1-6R beta(1-2)-N-acetylglucosaminyltransferase II. Substrate specificity and inhibitors for the enzyme (1994), Glycoconj. J., 11, 210-216.
[D'Agostaro 1995] D'Agostaro, G.A.F.; Zingoni, A.; Moritz, R.L.; Simpson, R.J.; Schachter, H.; Bendiak, B. Molecular cloning and expression of cDNA encoding the rat UDP-N-acetylglucosamine:alpha-6-D-mannoside beta-1,2-N-acetylglucosaminyltransferase II (1995), J. Biol. Chem., 270, 15211-15221.
[Tsitilou 2003] Tsitilou, S.G.; Grammenoudi, S. Evidence for alternative splicing and developmental regulation of the Drosophila melanogaster Mgat2 (N-acetylglucosaminyltransferase II) gene (2003), Biochem. Biophys. Res. Commun., 312, 1372-1376.
[Takamatsu 2005] Takamatsu, S.; Inoue, N.; Katsumata, T.; Nakamura, K.; Fujibayashi, Y.; Takeuchi, M. The relationship between the branch-forming glycosyltransferases and cell surface sugar chain structures (2005), Biochemistry, 44, 6343-6349.
[Mucha 2003] Mucha, J.; Svoboda, B.; Kappel, S.; Strasser, R.; Bencur, P.; Froehwein, U.; Schachter, H.; Mach, L.; Gloessl, J. Two closely related forms of UDP-GlcNAc:alpha6-D-mannoside beta1,2-N-acetylglucosaminyltransferase II occur in the clawed frog Xenopus laevis (2003), Glycoconj. J., 19, 187-195.
[Ito 2007] Ito, H.; Akiyama, M.; Nakagawa, H.; Uematsu, R.; Deguchi, K.; McMillan, J.R.; Nishimura, S.; Shimizu, H. N-Linked neutral oligosaccharides in the stratum corneum of normal and ichthyotic skin (2007), Arch. Dermatol. Res., 298, 403-407.
[Kim 2008] Kim, N.Y.; Kim, H.G.; Kim, Y.H.; Chung, I.S.; Yang, J.M. Expression and characterization of human N-acetylglucosaminyltransferases and alpha2,3-sialyltransferase in insect cells for in vitro glycosylation of recombinant erythropoietin (2008), J. Microbiol. Biotechnol., 18, 383-391.
[Chen 2009] Chen, H.L.; Li, C.F.; Grigorian, A.; Tian, W.; Demetriou, M. T cell receptor signaling co-regulates multiple Golgi genes to enhance N-glycan branching (2009), J. Biol. Chem., 284, 32454-32461.
[Geisler 2012] Geisler, C.; Jarvis, D.L. Substrate specificities and intracellular distributions of three N-glycan processing enzymes functioning at a key branch point in the insect N-glycosylation pathway (2012), J. Biol. Chem., 287, 7084-7097.
[Damerow 2016] Damerow, M.; Graalfs, F.; Guether, M.L.; Mehlert, A.; Izquierdo, L.; Ferguson, M.A. A gene of the beta3-glycosyltransferase family encodes N-acetylglucosaminyltransferase II function in Trypanosoma brucei (2016), J. Biol. Chem., 291, 13834-13845 .
[Miyazaki 2018] Miyazaki, T.; Kato, T.; Park, E.Y. Heterologous expression, purification and characterization of human beta-1,2-N-acetylglucosaminyltransferase II using a silkworm-based Bombyx mori nucleopolyhedrovirus bacmid expression system (2018), J. Biosci. Bioeng., 126, 15-22 .
[Miyazaki 2019] Miyazaki, T.; Miyashita, R.; Mori, S.; Kato, T.; Park, E.Y. Expression and characterization of silkworm Bombyx mori beta-1,2-N-acetylglucosaminyltransferase II, a key enzyme for complex-type N-glycan biosynthesis (2019), J. Biosci. Bioeng., 127, 273-280 .
[Kadirvelraj 2018] Kadirvelraj, R.; Yang, J.Y.; Sanders, J.H.; Liu, L.; Ramiah, A.; Prabhakar, P.K.; Boons, G.J.; Wood, Z.A.; Moremen, K.W. Human N-acetylglucosaminyltransferase II substrate recognition uses a modular architecture that includes a convergent exosite (2018), Proc. Natl. Acad. Sci. USA, 115, 4637-4642 .
[Kajiura 2020] Kajiura, H.; Nakamura, Y.; Nishimura, M.; Ohashi, T.; Misaki, R.; Fujiyama, K. Characterization of Bombyx mori N-acetylglucosaminyltransferase II splicing variants (2020), Biochem. Biophys. Res. Commun., 529, 404-410 .